Ventriculo bulbo valve morphogenesis enabled by hoxa1a and hoxb1b Drer
GO-CAM causal activity model. Organism: Danio rerio.
Gene products: hoxa1a, hoxb1b

Activities:
1. activity of hoxa1a [mutant phenotype: PMID 36941270]
   is causally upstream of or within ventriculo bulbo valve morphogenesis [mutant phenotype: PMID 36941270]

2. activity of hoxb1b [mutant phenotype: PMID 36941270]
   is causally upstream of or within ventriculo bulbo valve morphogenesis [mutant phenotype: PMID 36941270]
Other statements:
- hoxa1a
- hoxb1b
- molecular_function
- ventriculo bulbo valve morphogenesis